4-Hydroxy-2-ketopimelate (cpd03327) in ModelSEED biochemistry

formula C7H8O6, charge -2, mass 188.0; SMILES O=C([O-])CC[C@H](O)CC(=O)C(=O)[O-]; InChIKey HNOAJOYERZTSNK-BYPYZUCNSA-L

Synonyms: (4S)-4-hydroxy-2-oxoheptanedioate; 2-keto-4-hydroxypimelate; 2-oxo-4-hydroxyhepta-1,7-dioate; 4-Hydroxy-2-oxo-heptanedioate; 4-Hydroxy-2-oxoheptanedioate; 4-Hydroxy-2-oxoheptanedioic acid; 4-hydroxy-2-ketoheptane-1,7-dioate; 4-hydroxy-2-oxo-heptanedioate

KEGG C05601; MetaCyc CPD-804; ChEBI 87522; BiGG 24dhhed, 4h2kpi

Formed in:
- H2O + 2-Oxohept-3-enedioate <=> 4-Hydroxy-2-ketopimelate (rxn02882, EC 4.2.1.-, 4.2.1.163)
- H2O + 2-Hydroxyhepta-2,4-dienedioate <=> 4-Hydroxy-2-ketopimelate (rxn03347, EC 4.2.1.-)
Consumed in:
- 4-Hydroxy-2-ketopimelate <=> Pyruvate + 4-Oxobutanoate (rxn01202, EC 4.1.2.-, 4.1.2.52)